PdxQ2 regulon
Caulobacter segnis ATCC 21756, RegPrecise 3

Biological process: Metabolite transport; Pyridoxine/pyridoxal homeostasis
Regulator family: GntR/MocR
Regulator locus tag: Cseg_3419
Regulog: PdxQ2 - Caulobacterales
Regulator type: Transcription factor
Size: 3 genes in 3 operons
Method: comparative genomics reconstruction; positions are relative to the first gene's start codon

Regulated operons:
- phzF. Site: CTGATTGTCAC-(1)-GGGACAATAAA at -90 (score 7.7). Genes: phzF (Cseg_0699): Phenazine biosynthesis protein PhzF.
- PF01810. Site: CTTATTGTCAT-(1)-ATGACAATATG at -97 (score 8.4). Genes: PF01810 (Cseg_3420): Transporter, LysE family.
- pdxQ2. Site: CATATTGTCAT-(1)-ATGACAATAAG at -32 (score 8.4). Genes: pdxQ2 (Cseg_3419): Transcriptional regulator, GntR/MocR family.
